UGT2B7: pathway-derived functional interactions
Reactome functional interaction network. Organism: Homo sapiens.

- UGT2B7 is acted on by [expression control] POU2F1.